Reaction: nitrite + an oxidized cytochrome = a reduced cytochrome + nitrate
Not balanced or not checked.

The same reaction in each source database:
- ModelSEED: Nitrate + Reduced-cytochromes = Nitrite + Oxidized-cytochromes

Names: respiratory nitrate reductase; NITRATE-REDUCTASE-CYTOCHROME-RXN.c; benzyl viologen-nitrate reductase; ferrocytochrome:nitrate oxidoreductase; nitrate reductase (cytochrome); NITRATE-REDUCTASE-CYTOCHROME-RXN.p
EC numbers: 1.9.6.1 (nitrate reductase (cytochrome))
Source identifiers: ModelSEED rxn20277, ModelSEED rxn20278
MetaNetX MNXR175598
